Variant: TERT overexpression
KEGG variant 7015v1, Homo sapiens
Type: 
Gene: TERT  telomerase reverse transcriptase

[Variations]
- promoter mutation C228T
- promoter mutation C250T
- promoter mutation C228A
- promoter mutation C229A

[Networks]
- Telomerase activity (cancer) (nt06232)
- Gastric cancer (nt06261)
- Hepatocellular carcinoma (nt06263)

[Diseases]
- Gastric cancer (H00018)
- Hepatocellular carcinoma (H00048)

[References]
- Killela PJ et al. TERT promoter mutations occur frequently in gliomas and a subset of tumors derived from cells with low rates of self-renewal. Proc Natl Acad Sci U S A 110:6021-6 (2013) doi:10.1073/pnas.1303607110
- Cevik D et al. Common telomerase reverse transcriptase promoter mutations in hepatocellular carcinomas from different geographical locations. World J Gastroenterol 21:311-7 (2015) doi:10.3748/wjg.v21.i1.311
- Pezzuto F et al. Frequency and geographic distribution of TERT promoter mutations in primary hepatocellular carcinoma. Infect Agent Cancer 12:27 (2017) doi:10.1186/s13027-017-0138-5
- Huang DS et al. Recurrent TERT promoter mutations identified in a large-scale study of multiple tumour types are associated with increased TERT expression and telomerase activation. Eur J Cancer 51:969-76 (2015) doi:10.1016/j.ejca.2015.03.010
